Olfr116 (MGI:MGI:2177499)
GO-CAM causal activity model. Organism: Mus musculus.

Annotated activities:
- Or14j10 acts causally upstream of or within sensory perception of smell [sequence alignment: PMID 14611657]
- Or14j10 acts causally upstream of or within G protein-coupled receptor signaling pathway [sequence alignment: PMID 14611657]
- Or14j10 has olfactory receptor activity [sequence alignment: PMID 14611657]
Other statements:
- Or14j10 (located in membrane) [sequence alignment: PMID 14611657]